Mitigation of Multi-Organ Radiation Injury with ACE2 Agonist Diminazene Aceturate
Mitigation of Multi-Organ Radiation Injury with ACE2 Agonist Diminazene Aceturate. Tracy Gasperetti, et al. Radiat Res. ;198(4):325-335. PMC9641750, F6

ACE2 signaling pathway. ACE2 metabolizes the conversion of angiotensin peptide Ang II to Ang (1–7). This both reduces the amount of Ang II available to bind the AT1R and increases signaling of Ang (1–7) through AT2R and MasR. Diminazene aceturate (DIZE) treatment increased ACE2 activity and increases AT2R and MasR transcription. We hypothesize this mechanism promoted the observed increase in survival by suppressing pro-inflammatory and pro-fibrotic signaling cascades.

Automatic matches of the figure's words to Homo sapiens gene names (unchecked): ACE, ACE2, IL10
Automatic matches of the figure's words to Mus musculus gene names (unchecked): Ace, Ace2, Ang5, Ang3, Ang4, Ang6, Ang2, Il10
